Ortholog: regulator of sigma D
KEGG ortholog K07740
Symbol: rsd

Functional classification:
  KEGG Orthology (KO) > Not Included in Pathway or Brite > Unclassified: genetic information processing > Transcription

Genes in model organisms:
  Escherichia coli K-12 MG1655: rsd
  Pseudomonas aeruginosa PAO1: algQ

Cross-references:
  COG: COG3160

References:
  Jishage M and Ishihama A. Transcriptional organization and in vivo role of the Escherichia coli rsd gene, encoding the regulator of RNA polymerase sigma D. J Bacteriol 181:3768-76 (1999) PMID:10368152
